Automatic matches of the figure's words to Homo sapiens gene names (unchecked): MYD88, IRAK1, IRAK4, TRAF6, PTMS

Caption: Model of comfrey’s mode of action by interference with the NF-κB signaling pathway. IL-1β binding to its receptor (IL-1 R) recruits an accessory protein (IL-1 RAcP) to activate a downstream signaling cascade involving MyD88, IRAK, and TRAF6. Of central importance is the activation of the IKK complex consisting of IKK-1, -2, and NEMO/IKKγ, which triggers the degradation of the main NF-κB inhibitor IκBα through phosphorylation (P) and ubiquitination (Ub). Liberation from IκBα enables NF-κB (depicted as a p50/p65 heterodimer) to translocate to the nucleus. Here, NF-κB can be modified further (post-translational modifications, PTMs) and interact with a variety of cofactors such as histone modifying proteins that modulate its transactivation potential. Based on our studies, the hydroalcoholic extract of comfrey root, as well as the mucilage-depleted fraction thereof, interfere at two points with this signaling cascade as indicated: first, IκBα phosphorylation and its subsequent degradation are delayed and second, transactivation of nuclear p65 becomes impaired. Together, this results in the alteration of pro-inflammatory gene expression, thus attenuating the further development of a pro-inflammatory scenario.
Paper: A Symphytum officinale Root Extract Exerts Anti-inflammatory Properties by Affecting Two Distinct Steps of NF-κB Signaling. Jacqueline Seigner, et al. Front Pharmacol. 2019;10:289. PMC6498879, F6
Pathway figure: Comfrey’s mode of action by interference with the NFKB signaling pathway
